Pentose phosphate pathway in Arthrobacter sp. (strain FB24)

Class: Carbohydrate degradation

Sub-pathway: D-glyceraldehyde 3-phosphate and beta-D-fructose 6-phosphate from D-ribose 5-phosphate and D-xylulose 5-phosphate (non-oxidative stage)
Step 2 of 3: Transaldolase, gene tal (Arth_2096), UniProt A0JWQ6, EC 2.2.1.2
  D-sedoheptulose 7-phosphate + D-glyceraldehyde 3-phosphate = D-erythrose 4-phosphate + beta-D-fructose 6-phosphate [RHEA:17053]
  Location: Cytoplasm
  Evidence for the pathway: by sequence model
